Natural microbial ethylene glycol (EG) assimilation pathways
From plastic waste to bioprocesses: Using ethylene glycol from polyethylene terephthalate biodegradation to fuel Escherichia coli metabolism and produce value-added compounds. Alexandra Balola, et al. Metab Eng Commun. 2024 Dec;19(NA). PMC11667706, F3

Overview of the natural microbial ethylene glycol (EG) assimilation pathways. The metabolic EG assimilation pathways, namely the oxidative route (blue), the glyoxylate shunt (green), and the β-hydroxyaspartate (BHA) cycle (orange), and their integration with central metabolism (black) is shown. Each step of these three pathways is annotated with its corresponding Enzyme Commission (EC) number and Kyoto Encyclopaedia of Genes and Genomes (KEGG) reaction number, when available, along with the stoichiometric equations for each pathway. The alternative conversion of tartronate semialdehyde into glycerate via hydroxypyruvate is not considered for the stoichiometric equation of the glycerate route. Abbreviations: EG, ethylene glycol; GA, glycolaldehyde; 2 PG, 2-phospho-d-glycerate; PEP, phosphoenolpyruate; TCA, tricarboxylic acid cycle. Created with BioRender.com

Text mining of the figure suggests these Homo sapiens genes: SLC6A20, DECR1, ATP8A2, WDTC1, AVP, ADH1A, ADH1B, ADH1C, ADH4, ADH5, ADH6, ADH7, ADHFE1, PAEP, PREP, PTPN22, BRCA2, FANCD2, PSEN1, ATP5IF1
